Pathway figure: Mechanistic diagram of this study
Paper: Trophoblast cell surface antigen 2 (TROP2) from ascitic extracellular vesicles drives peritoneal metastasis of ovarian cancer by mesothelial-to-mesenchymal transition. Guangyan Xie, et al. J Ovarian Res. 2025;18(NA). PMC12751824, F8
Possible Homo sapiens genes, matched automatically to the figure's text: TNF, CDH1, CDH2
Possible Mus musculus genes, matched automatically to the figure's text: Tnf, Cdh1, Cdh2

Caption: Mechanistic diagram of this study. This study illustrates that TROP2 in ovarian cancer ascites EVs can be internalized by peritoneal mesothelial cells, activating the TNF-α/NF-κB pathway thus thereby inducing a mesothelial-to-mesenchymal transition phenotype and enhancing their adhesion to ovarian cancer cells, which in turn promotes peritoneal implantation of ovarian cancer in vitro and in vivo
